Pseudouridine
KEGG compound C02067

[Properties]
Formula: C9H12N2O6
Exact mass: 244.0695
Mol weight: 244.20

[Reactions]
ATP + Pseudouridine <=> ADP + Pseudouridine 5'-phosphate (R03315, EC 2.7.1.83)
Pseudouridine 5'-phosphate + H2O <=> Pseudouridine + Orthophosphate (R11180, EC 3.1.3.96)

[Pathways]
Pyrimidine metabolism (map00240)
Metabolic pathways (map01100)

[Cross-references]
CAS: 1445-07-4
PubChem: 5155
KNApSAcK: C00001508
PDB-CCD: FJF[PDBj]
NIKKAJI: J20.385H
